Organism: Brucella canis (strain ATCC 23365 / NCTC 10854 / RM-666)

Sub-pathway: (S)-malate from isocitrate
Step 2 of 2: Malate synthase G, gene glcB (BCAN_A1689), UniProt A9M752, EC 2.3.3.9
  glyoxylate + acetyl-CoA + H2O = (S)-malate + CoA + H(+) [RHEA:18181]
  Cofactors: Mg(2+)
  Location: Cytoplasm
  Function: Involved in the glycolate utilization. Catalyzes the condensation and subsequent hydrolysis of acetyl-coenzyme A (acetyl-CoA) and glyoxylate to form malate and CoA.
  Evidence for the pathway: by sequence model

Pathway: glyoxylate cycle (carbohydrate metabolism) in Brucella canis (strain ATCC 23365 / NCTC 10854 / RM-666).
